Pathway figure: Summary of the main metabolic pathway alterations in the mouse liver upon exposure of Au@Ag NRs
Paper: In Vivo Metabolic Response upon Exposure to Gold Nanorod Core/Silver Shell Nanostructures: Modulation of Inflammation and Upregulation of Dopamine. Haiyun Li, et al. Int J Mol Sci. 2020 Jan;21(2):384. PMC7014015, F7

Caption: Summary of the main metabolic pathway alterations in the mouse liver upon exposure of Au@Ag NRs. Phosphatidylcholine (PC), lyso-phosphatidylcholine (LPC), glycerophosphocholine (GPC), phosphorylcholine (PCho), phenylalanine (Phe), tyrosine (Tyr).
